SynGO synapse annotation of Grid1
GO-CAM causal activity model. Organism: Mus musculus.
Rationale: Fig3B: Using Electron Microscopy, immunogold labelled GluD1 showed post-synaptic localisation opposite to inhibitory pre-synapse labelled by anti-vGAT staining using DAB (diaminobenzidine) labelling. GluD1 was detected in the post-synapse in a region lateral to the active zone and also in intracellular compartments. The EM was done in layer2/3 cortex of P21 mice. (Fig S1A: The antibody was validated by western blotting, where the signal was not seen in cultured neurons treated with GluD1 shRNA.). Experimental description: In utero electroporations were performed on pregnant Swiss females at E14.5-15.5 (Janvier labs). For viral injections in the lateral ventricles, newborn pups (P0) of undetermined sex were used. Primary cultures were prepared from timed pregnant C57BL/6J mice at E18.5 (Janvier labs). Juveniles correspond to mice between P20 and P22. Adults correspond to mice between P69 and P75.
Gene products: Grid1

Annotated activities:
1. activity of Grid1 [PMID 31704028]
   occurs in: postsynaptic membrane (part of GABA-ergic synapse (part of neocortex)) [PMID 31704028]